cyclobenzaprine
Mus musculus, Comparative Toxicogenomics Database, MeSH C004704

Effects on cell and tissue processes:
- cyclobenzaprine metabolite inhibits the reaction [INS protein results in increased establishment of protein localization to plasma membrane], in 3T3-L1 Cells (PMID 30591588)
- cyclobenzaprine metabolite inhibits the reaction [[INS protein results in increased establishment of protein localization to plasma membrane] which affects the localization of SLC2A4 protein], in 3T3-L1 Cells (PMID 30591588)
